# colibactin biosynthesis nonribosomal peptide synthase
KEGG ortholog K26565
Symbol: clbH

Pathways:
- Nonribosomal peptide structures (map01054)

Functional classification:
- KEGG Orthology (KO) > Brite Hierarchies > Protein families: metabolism > Polyketide biosynthesis proteins
- Polyketide biosynthesis proteins > Polyketide synthase (PKS) > PKS-NRPS hybrid > Bacterial type (modular) > Colibactin synthetase

Cross-references:
- COG: COG1020

References:
- Nougayrede JP et al. Escherichia coli induces DNA double-strand breaks in eukaryotic cells. Science 313:848-51 (2006) doi:10.1126/science.1127059
- Tang JW et al. Biosynthesis and bioactivities of microbial genotoxin colibactins. Nat Prod Rep 39:991-1014 (2022) doi:10.1039/d1np00050k
